MNXR172454: reaction in the MetaNetX namespace

Reaction: CYP83A1 (MNXM1099921) + tryptamine (MNXM806) = Enzyme-ligand complex (MNXM162296)
Not balanced or not checked.
Compounds:
- CYP83A1 (MNXM1099921; sabiorkM:30482)
- tryptamine (MNXM806; chebi:57887), C10H13N2, charge 1, SMILES [NH3+]CCC1=CNC2=CC=CC=C12
- Enzyme-ligand complex (MNXM162296; sabiorkM:29030)

The same reaction in each source database:
- SABIO-RK 14614: Tryptamine + CYP83A1 = Enzyme-ligand complex
